AMP biosynthesis via de novo pathway in Pelagibacter ubique (strain HTCC1062)

Class: Purine metabolism

Sub-pathway: AMP from IMP
Step 1 of 2: Adenylosuccinate synthetase, gene purA (SAR11_0605), UniProt Q4FN13, EC 6.3.4.4
  IMP + L-aspartate + GTP = N(6)-(1,2-dicarboxyethyl)-AMP + GDP + phosphate + 2 H(+) [RHEA:15753]
  Cofactors: Mg(2+)
  Location: Cytoplasm
  Evidence for the pathway: by sequence model
